MNXR169989: reaction in the MetaNetX namespace

Reaction: AH2 (MNXM1105763) + a 3-oxo-Delta(1,4)-steroid (MNXM151001) = A (MNXM35) + a 3-oxo-Delta(4)-steroid (MNXM735199)
Not balanced or not checked.

The same reaction in each source database:
- Rhea 53132: a 3-oxo-Delta(4)-steroid + A = a 3-oxo-Delta(1,4)-steroid + AH2
